Candidate Homo sapiens genes, from OCR of the figure and alias matching: RASA1, RGS6, CTSL, NLN, CRPPA

Caption: MEP biosynthetic pathway.
Paper: Synthesis of 4-diphosphocytidyl-2-C-methyl-D-erythritol 2-phosphate and kinetic studies of Mycobacterium tuberculosis IspF, a potential drug target. Prabagaran Narayanasamy, et al. Chem Biol. ;17(2):117-122. PMC2837070, F1
Pathway figure: MEP biosynthetic pathway
